GMP biosynthesis in Coxiella burnetii (strain CbuK_Q154) (Coxiella burnetii (strain Q154))

Class: Purine metabolism

Sub-pathway: GMP from XMP (L-Gln route)
Step 1 of 1: GMP synthase [glutamine-hydrolyzing], gene guaA (CbuK_1205), UniProt B6J7Z4, EC 6.3.5.2
  XMP + L-glutamine + ATP + H2O = GMP + L-glutamate + AMP + diphosphate + 2 H(+) [RHEA:11680]
  Evidence for the pathway: by sequence model
